Kinetic measurements of one enzymatic reaction
Arabidopsis thaliana: flavonol synthase (EC 1.14.20.6), FLS1 (Q96330). Source: Elucidation of active site residues of Arabidopsis thaliana flavonol synthase provides a molecular platform for engineering flavonols (PMID 17719613).
  - forward direction; tissue root; cofactor Fe2+; rate law Michaelis-Menten; recombinant; 37 °C; concentration(2-Oxoglutarate) 8.3e-05 M, kcat 0.056 ± 0.0106 s^-1, kcat/Km(Taxifolin) 948.2 M^-1 s^-1, concentration(Taxifolin) 2e-05 to 0.001 M, concentration(unknown compound) 12.5, Km(Taxifolin) 5.9e-05 ± 6.3e-06 M
  - forward direction; tissue root; cofactor Fe2+

Reaction: O2 + 2-Oxoglutarate + Taxifolin <-> H2O + CO2 + Succinate + Quercetin (SABIO-RK)
Pathways: Biosynthesis of secondary metabolites; Flavonoid biosynthesis; Metabolic pathways
KEGG Reaction: R02160
MetaNetX Reaction: MNXR107338
Rhea Reaction: 61137
MetaCyc Reaction: RXN-527